A mathematical model

Component PI3K
  values: kf1 = 0.0012 second order rate constant, kb1 = 0.00076 first order rate constant, kf2 = 0.01 second order rate constant, kb2 = 0.1 first order rate constant, kf3 = 1 first order rate constant, kb3 = 0.01 first order rate constant, kf34 = 0.001 first order rate constant, kb34 = 0 first order rate constant, V4 = 62.5 flux, k4 = 50 nm, kf5 = 0.1 second order rate constant, kb5 = 1 first order rate constant, kf6 = 20 first order rate constant, kb6 = 5 first order rate constant, kf7 = 60 second order rate constant, kb7 = 546 first order rate constant, kf8 = 2040 first order rate constant, kb8 = 15700 second order rate constant, kf9 = 40.8 first order rate constant, kb9 = 0 second order rate constant, V10 = 0.0154 flux, k10 = 340 nm, kf23 = 0 second order rate constant, kb23 = 0 first order rate constant, kf24 = 9.85 first order rate constant, kb24 = 0.0985 first order rate constant, kf25 = 45.8 first order rate constant, kb25 = 0.047 second order rate constant, V26 = 2620 flux, k26 = 3680 nm, R = 79.6 nm, Shc = 1060 nm, PI3K = 8.16 nm, HRG = 330 nm, R_HRG = 0 nm, R_HRG2 = 0 nm, Internalisation = 0 nm, RP = 0 nm, R_Shc = 0 nm, R_ShP = 0 nm, ShP = 0 nm, R_ShGS = 0 nm, ShGS = 0 nm, GS = 10.5 nm, R_PI3K = 0 nm, R_PI3Kstar = 0 nm, PI3Kstar = 0 nm, two = 2
  d(R)/dtime = (-kf1) * R * HRG + kb1 * R_HRG
  d(HRG)/dtime = (-kf1) * R * HRG + kb1 * R_HRG
  d(R_HRG)/dtime = kf1 * R * HRG - kb1 * R_HRG - two * (kf2 * R_HRG * R_HRG - kb2 * R_HRG2)
  d(R_HRG2)/dtime = kf2 * R_HRG * R_HRG - kb2 * R_HRG2 - (kf3 * R_HRG2 - kb3 * RP) + V4 * RP / (k4 + RP)
  d(RP)/dtime = kf3 * R_HRG2 - kb3 * RP - V4 * RP / (k4 + RP) - (kf5 * RP * Shc - kb5 * R_Shc) + kf8 * R_ShGS - kb8 * ShGS * RP - (kf23 * RP * PI3K - kb23 * R_PI3K) + kf25 * R_PI3Kstar - kb25 * RP * PI3Kstar - (kf34 * RP - kb34 * Internalisation)
  d(Internalisation)/dtime = kf34 * RP - kb34 * Internalisation
  d(R_Shc)/dtime = kf5 * RP * Shc - kb5 * R_Shc - (kf6 * R_Shc - kb6 * R_ShP)
  d(Shc)/dtime = -(kf5 * RP * Shc - kb5 * R_Shc) + V10 * ShP / (k10 + ShP)
  d(R_ShP)/dtime = kf6 * R_Shc - kb6 * R_ShP - (kf7 * R_ShP * GS - kb7 * R_ShGS)
  d(GS)/dtime = -(kf7 * R_ShP * GS - kb7 * R_ShGS) + kf9 * ShGS - kb9 * GS * ShP
  d(ShP)/dtime = kf9 * ShGS - kb9 * GS * ShP - V10 * ShP / (k10 + ShP)
  d(R_ShGS)/dtime = kf7 * R_ShP * GS - kb7 * R_ShGS - (kf8 * R_ShGS - kb8 * ShGS * RP)
  d(ShGS)/dtime = kf8 * R_ShGS - kb8 * ShGS * RP - (kf9 * ShGS - kb9 * GS * ShP)
  d(R_PI3K)/dtime = kf23 * RP * PI3K - kb23 * R_PI3K - (kf24 * R_PI3K - kb24 * R_PI3Kstar)
  d(PI3K)/dtime = -(kf23 * RP * PI3K - kb23 * R_PI3K) + V26 * PI3Kstar / (k26 + PI3Kstar)
  d(R_PI3Kstar)/dtime = kf24 * R_PI3K - kb24 * R_PI3Kstar - (kf25 * R_PI3Kstar - kb25 * RP * PI3Kstar)
  d(PI3Kstar)/dtime = kf25 * R_PI3Kstar - kb25 * RP * PI3Kstar - V26 * PI3Kstar / (k26 + PI3Kstar)
  RP_normalised = 2.5125 * (R_PI3K + R_PI3Kstar + R_Shc + R_ShGS + R_ShP + RP)
Component RasGDPtoRasGTP
  values: RasGTP = 0 nm, kf11 = 0.222 first order rate constant, k11 = 0.181 nm, V12 = 0.289 flux, k12 = 0.0571 nm, RasGDP = 120 nm
  d(RasGDP)/dtime = (-kf11) * ShGS * RasGDP / (k11 + RasGDP) + V12 * RasGTP / (k12 + RasGTP)
  d(RasGTP)/dtime = kf11 * ShGS * RasGDP / (k11 + RasGDP) - V12 * RasGTP / (k12 + RasGTP)
Component RAF
  values: RAF_star = 0 nm, kf13 = 1.53 first order rate constant, k13 = 11.7 nm, kf14 = 0.00673 first order rate constant, k14 = 8.07 nm, E = 7 nm, RAF = 96.1 nm
  d(RAF)/dtime = kf14 * (Akt_PIPP + E) * RAF_star / (k14 + RAF_star) - kf13 * RasGTP * RAF / (k13 + RAF)
  d(RAF_star)/dtime = (-kf14) * (Akt_PIPP + E) * RAF_star / (k14 + RAF_star) + kf13 * RasGTP * RAF / (k13 + RAF)
Component Akt
  values: Akt_PIPP = 0 nm, kf27 = 16.9 first order rate constant, k27 = 39.1 nm, V28 = 17000 flux, k28 = 9.02 nm, kf29 = 0 second order rate constant, kb29 = 0 first order rate constant, V30 = 20000 flux, k30 = 80000 nm, kf31 = 0 first order rate constant, k31 = 4.35 nm, V32 = 20000 flux, k32 = 80000 nm, kf33 = 0 first order rate constant, k33 = 12 nm, k16 = 2200 nm, k18 = 60 nm, P = 895 nm, PIP3 = 0 nm, Akt = 8.68 nm, Akt_PIP3 = 0 nm, Akt_PIP = 0 nm, PP2A = 11.4 nm, one = 1
  d(P)/dtime = V28 * PIP3 / (k28 + PIP3) - kf27 * PI3Kstar * P / (k27 + P)
  d(PIP3)/dtime = (-V28) * PIP3 / (k28 + PIP3) + kf27 * PI3Kstar * P / (k27 + P) - (kf29 * PIP3 * Akt - kb29 * Akt_PIP3)
  d(Akt)/dtime = -(kf29 * PIP3 * Akt - kb29 * Akt_PIP3)
  d(Akt_PIP3)/dtime = kf29 * PIP3 * Akt - kb29 * Akt_PIP3 - V30 * Akt_PIP3 / (k30 * (one + Akt_PIP / k32) + Akt_PIP3) + kf31 * PP2A * Akt_PIP / (k31 * (one + MEKP / k16 + MEKPP / k18 + Akt_PIPP / k33) + Akt_PIP)
  d(Akt_PIP)/dtime = V30 * Akt_PIP3 / (k30 * (one + Akt_PIP / k32) + Akt_PIP3) - kf31 * PP2A * Akt_PIP / (k31 * (one + MEKP / k16 + MEKPP / k18 + Akt_PIPP / k33) + Akt_PIP) - V32 * Akt_PIP / (k32 * (one + Akt_PIP3 / k30) + Akt_PIP) + kf33 * PP2A * Akt_PIPP / (k33 * (one + MEKP / k16 + MEKPP / k18 + Akt_PIP / k31) + Akt_PIPP)
  d(Akt_PIPP)/dtime = V32 * Akt_PIP / (k32 * (one + Akt_PIP3 / k30) + Akt_PIP) - kf33 * PP2A * Akt_PIPP / (k33 * (one + MEKP / k16 + MEKPP / k18 + Akt_PIP / k31) + Akt_PIPP)
  Akt_PIPP_normalised = 11.52 * Akt_PIPP
Component MEK
  values: MEKPP = 0 nm, PP2A = 11.4 nm, MEKP = 0 nm, MEK = 119 nm, kf15 = 3.5 first order rate constant, k15 = 317 nm, kf16 = 0.058 first order rate constant, k16 = 2200 nm, kf17 = 2.9 first order rate constant, k17 = 317 nm, kf18 = 0.058 first order rate constant, k18 = 60 nm, k31 = 4.35 nm, k33 = 12 nm, one = 1
  d(MEK)/dtime = (-kf15) * RAF_star * MEK / (k15 * (one + MEKP / k17) + MEK) + kf16 * PP2A * MEKP / (k16 * (one + MEKPP / k18 + Akt_PIP / k31 + Akt_PIPP / k33) + MEKP)
  d(MEKP)/dtime = kf15 * RAF_star * MEK / (k15 * (one + MEKP / k17) + MEK) - kf16 * PP2A * MEKP / (k16 * (one + MEKPP / k18 + Akt_PIP / k31 + Akt_PIPP / k33) + MEKP) - kf17 * RAF_star * MEKP / (k17 * (one + MEK / k15) + MEKP) + kf18 * PP2A * MEKPP / (k18 * (one + MEKP / k16 + Akt_PIP / k31 + Akt_PIPP / k33) + MEKPP)
  d(MEKPP)/dtime = kf17 * RAF_star * MEKP / (k17 * (one + MEK / k15) + MEKP) - kf18 * PP2A * MEKPP / (k18 * (one + MEKP / k16 + Akt_PIP / k31 + Akt_PIPP / k33) + MEKPP)
  MEKPP_normalised = 0.84 * MEKPP
Component ERK
  values: MKP3 = 2.4 nm, ERK = 1010 nm, ERKP = 0 nm, ERKPP = 0 nm, kf19 = 9.5 first order rate constant, k19 = 146000 nm, kf20 = 0.3 first order rate constant, k20 = 160 nm, kf21 = 16 first order rate constant, k21 = 146000 nm, kf22 = 0.27 first order rate constant, k22 = 60 nm, one = 1
  d(ERK)/dtime = (-kf19) * MEKPP * ERK / (k19 * (one + ERKP / k21) + ERK) + kf20 * MKP3 * ERKP / (k20 * (one + ERKPP / k22) + ERKP)
  d(ERKP)/dtime = kf19 * MEKPP * ERK / (k19 * (one + ERKP / k21) + ERK) - kf20 * MKP3 * ERKP / (k20 * (one + ERKPP / k22) + ERKP) - kf21 * MEKPP * ERKP / (k21 * (one + ERK / k19) + ERKP) + kf22 * MKP3 * ERKPP / (k22 * (one + ERKP / k20) + ERKPP)
  d(ERKPP)/dtime = kf21 * MEKPP * ERKP / (k21 * (one + ERK / k19) + ERKP) - kf22 * MKP3 * ERKPP / (k22 * (one + ERKP / k20) + ERKPP)
  ERKPP_normalised = 0.099 * ERKPP

This is hatakeyama_model_2003 (CellML model, repository JANNA17/FYP2).

Publication: PMID 12691603

Checked model in COR. Added a couple of initial values, corrected the unit definitions and also several units in several equations.
The model now runs in PCEnv to replicate the published results - we think! The only question mark is over how the variables are expressed - as nM in the model and then as %s in the figures. We're not sure why there's this difference.